superpathway of L-tyrosine biosynthesis

Organism: Escherichia coli K-12 MG1655
Source: EcoCyc 27.1

Identifier: PWY-6630
Pathway class: Tyrosine Biosynthesis
Sub-pathways: L-tyrosine biosynthesis I; chorismate biosynthesis I
Linked pathways: D-erythrose 4-phosphate -> pentose phosphate pathway (non-oxidative branch) I; phosphoenolpyruvate -> glycolysis I (from glucose 6-phosphate)

Reactions in order:
[3-dehydroquinate biosynthesis I]
1. phosphoenolpyruvate + D-erythrose 4-phosphate + H2O => 3-deoxy-D-arabino-heptulosonate 7-phosphate + phosphate (EC 2.5.1.54; DAHPSYN-RXN)
   enzyme: 3-deoxy-7-phosphoheptulonate synthase, encoded by aroF (b2601); inhibited by 3-deoxy-D-arabino-heptulosonate 7-phosphate, L-tyrosine (competitive), phosphate (noncompetitive), phosphate; Km D-erythrose 4-phosphate 81.4 µM, phosphoenolpyruvate 9 µM, phosphoenolpyruvate 13 µM, D-erythrose 4-phosphate 96.5 µM, phosphoenolpyruvate 5.8 µM; kcat phosphoenolpyruvate 29.5 /s, phosphoenolpyruvate 32 /s, phosphoenolpyruvate 122 /s; evidence: experimental, PMID 6104668, 6146618, 9387
   enzyme: 3-deoxy-7-phosphoheptulonate synthase, encoded by aroH (b1704); activated by Fe2+; inhibited by L-tryptophan; Km D-erythrose 4-phosphate 76 µM; kcat phosphoenolpyruvate 20.6 /s; evidence: experimental, PMID 1677907, 4218228, 4939760, 2903857, 6167722, 1672127, 9398312
   enzyme: 3-deoxy-7-phosphoheptulonate synthase, encoded by aroG (b0754); cofactors: Fe2+; inhibited by 2-phospho-D-glycerate (competitive), L-dihydrophenylalanine, 3-methylphosphoenolpyruvate (competitive), 3-propylphosphoenolpyruvate (competitive), L-alanine, β-2-thienyl-D,L-Alanine, 2,3-diphospho-D-glycerate (competitive), L-phenylalanine (allosteric), L-phenylalanine, 2 (competitive); Km D-erythrose 4-phosphate 21 µM, D-erythrose 4-phosphate 86 µM, D-erythrose 4-phosphate 250 µM, D-erythrose 4-phosphate 900 µM, phosphoenolpyruvate 9 µM, phosphoenolpyruvate 35 µM, phosphoenolpyruvate 80 µM; kcat phosphoenolpyruvate 32 /s, phosphoenolpyruvate 62.3 /s, D-erythrose 4-phosphate 71 /s; evidence: experimental, PMID 6125934, 15837321, 12952, 26682, 27065204, 10988284, 9883883, 15378531. Note: The enzyme was initially isolated from the E. coli W mutant 83-24 [PMID 14850475, 13654249].  L-tryptophan and L-tyrosine also inhibit the enzymatic activity by ~20% at a concentration of 100 µM [PMID 27065204].
2. 3-deoxy-D-arabino-heptulosonate 7-phosphate => phosphate + 3-dehydroquinate (EC 4.2.3.4; 3-DEHYDROQUINATE-SYNTHASE-RXN)
   enzyme: 3-dehydroquinate synthase, encoded by aroB (b3389); cofactors: Zn2+, NAD+, Co2+; inhibited by a oxygen substituted quinate, DAHP-o-methyl glycoside, α-(2,6-anhydro-3-deoxy-D-arabino-heptulopyranosid)onate 7-phosphonate (competitive), α-(2,6-anhydro-3-deoxy-D-arabino-heptulopyranosid)onate 7-phosphate (competitive), β-(2,6-anhydro-3-deoxy-D-arabino-heptulopyranosid)onate 7-phosphate (competitive), NAD+, 3-deoxy-D-arabino-heptulosonate 7-phosphate (competitive); Km 3-deoxy-D-arabino-heptulosonate 7-phosphate 0.55 µM, 3-deoxy-D-arabino-heptulosonate 7-phosphate 0.6 µM, 3-deoxy-D-arabino-heptulosonate 7-phosphate 5.7 µM, 3-deoxy-D-arabino-heptulosonate 7-phosphate 33 µM; kcat 3-deoxy-D-arabino-heptulosonate 7-phosphate 16 /s, 3-deoxy-D-arabino-heptulosonate 7-phosphate 25000 /s; evidence: experimental, PMID 353051, 344312, 6386050, 793638, 3009224, 2514789
[chorismate biosynthesis from 3-dehydroquinate]
3. 3-dehydroquinate <=> H2O + 3-dehydroshikimate (EC 4.2.1.10; 3-DEHYDROQUINATE-DEHYDRATASE-RXN)
   enzyme: 3-dehydroquinate dehydratase, encoded by aroD (b1693); inhibited by 3-dehydroquinate, chloride (competitive), acetate (competitive), diethylpyrocarbonate, sodium tetrahydridoborate, succinate (competitive); Km 3-dehydroquinate 15 µM, 3-dehydroquinate 440 µM, 3-dehydroquinate 18 µM; evidence: experimental, PMID 3541912, 7021325, 2950851
4. H+ + NADPH + 3-dehydroshikimate => NADP+ + shikimate (EC 1.1.1.25; SHIKIMATE-5-DEHYDROGENASE-RXN)
   enzyme: shikimate dehydrogenase, encoded by aroE (b3281); inhibited by shikimate (mixed); Km shikimate 130 µM, NADP+ 58 µM, shikimate 102 µM, NADP+ 347 µM, 3-dehydroquinate 1200 µM, 3-dehydroshikimate 110 µM, NADP+ 56 µM, shikimate 65 µM; kcat shikimate 190 /s, NADP+ 186 /s, shikimate 8750 /s, shikimate 236.667 /s; evidence: experimental, PMID 3883995, 12637497, 21279669, 28633311. Note: The enzyme is often assayed in the reverse direction in vitro [PMID 3883995, 12637497]. It is also able to further dehydrogenate 3-dehydroshikimate to 3,5-dehydroshikimate, which spontaneously converts to gallic acid [PMID 21279669].  Partial purification of the enzyme from E. coli W was reported by [PMID 14367339].  Contrary to previous results, [PMID 28633311] showed a small amount of activity of the wild-type enzyme with NAD+.
5. shikimate + ATP => H+ + shikimate 3-phosphate + ADP (EC 2.7.1.71; SHIKIMATE-KINASE-RXN)
   enzyme: shikimate kinase, encoded by aroL (b0388); cofactors: Mg2+; Km ATP 160 µM, shikimate 200 µM; evidence: experimental, PMID 222728, 3001024, 3001025, 3026317, 3001029, 3037263
   enzyme: shikimate kinase, encoded by aroK (b3390); Km shikimate 400 µM, shikimate 5000 µM, shikimate 20000 µM; evidence: author statement, experimental, PMID 222728, 1309529, 3001029, 8682786, 22728194, 27558633, 3037263, 23526945. Note: In unpublished observations cited in [PMID 3001029], the Km for shikimate appeared to be >20 mM. With partially purified enzyme, the Km for shikimate was >5 mM [PMID 3037263].
6. shikimate 3-phosphate + phosphoenolpyruvate <=> 5-enolpyruvoyl-shikimate 3-phosphate + phosphate (EC 2.5.1.19; 2.5.1.19-RXN)
   enzyme: 3-phosphoshikimate 1-carboxyvinyltransferase, encoded by aroA (b0908); activated by phosphoenolpyruvate; inhibited by 5-enolpyruvoyl-shikimate 3-phosphate, pyridoxal 5'-phosphate, glyphosate (competitive), pyruvate, 3-bromopyruvate; Km phosphoenolpyruvate 60 µM, shikimate 3-phosphate 3.2 µM, shikimate 3-phosphate 18 µM, shikimate 3-phosphate 48 µM, shikimate 3-phosphate 110 µM, shikimate 3-phosphate 140 µM, phosphate 2500 µM, phosphate 4600 µM, phosphoenolpyruvate 21 µM, phosphoenolpyruvate 22.3 µM, phosphoenolpyruvate 25 µM, phosphoenolpyruvate 40 µM, phosphoenolpyruvate 45 µM, phosphoenolpyruvate 88 µM, phosphoenolpyruvate 100 µM, phosphoenolpyruvate 150 µM, phosphoenolpyruvate 160 µM, phosphoenolpyruvate 22500 µM, shikimate 3-phosphate 20 µM, shikimate 3-phosphate 135 µM, 5-enolpyruvoyl-shikimate 3-phosphate 11 µM, phosphate 2.5 µM, phosphoenolpyruvate 15 µM, shikimate 3-phosphate 3.5 µM; kcat shikimate 3-phosphate 56.6 /s, 5-enolpyruvoyl-shikimate 3-phosphate 1.2e-05 /s, phosphoenolpyruvate 4.5e-06 /s, phosphoenolpyruvate 4.9e-05 /s, phosphoenolpyruvate 8e-05 /s, phosphoenolpyruvate 14 /s, phosphoenolpyruvate 26.4 /s, phosphoenolpyruvate 32 /s, phosphoenolpyruvate 100 /s; evidence: experimental, PMID 6351837, 4942558, 3518706, 6229418, 3121621, 4289188
7. 5-enolpyruvoyl-shikimate 3-phosphate => phosphate + chorismate (EC 4.2.3.5; CHORISMATE-SYNTHASE-RXN)
   enzyme: chorismate synthase, encoded by aroC (b2329); cofactors: FMNH2; inhibited by (6R)-6-fluoro-5-enolpyruvoylshikimate 3-phosphate (competitive), (6S)-6-fluoro-5-enolpyruvoylshikimate 3-phosphate (competitive); Km 5-enolpyruvoyl-shikimate 3-phosphate 1.3 µM; evidence: experimental, PMID 8703965, 7978236, 10956653, 7559411, 2969724
[L-tyrosine biosynthesis I]
8. chorismate => prephenate (EC 5.4.99.5; CHORISMATEMUT-RXN)
   enzyme: chorismate mutase, encoded by pheA (b2599); inhibited by (S)-2-hydroxyglutarate, 2,4,6-trinitrobenzene sulfonate, L-phenylalanine (allosteric), citrate (competitive), prephenate (competitive); Km chorismate 24 µM; evidence: experimental, PMID 7030214. Note: In this enzyme reaction, chorismate undergoes a Claisen rearrangement to form prephenate (in [PMID 15820980]).
   enzyme: chorismate mutase, encoded by tyrA (b2600); inhibited by prephenate, L-tyrosine; Km chorismate 92 µM; evidence: experimental, PMID 7044424. Note: An alternate Km value of 140 µM has been reported for chorismate [PMID 6809460].  The Km for chorismate has been reported to shift to 40 µM in the presence of NAD+ [PMID 6338013].  Tyrosine cooperatively inhibits chorismate mutase activity in the presence of NAD+, although it never surpasses 50% inhibition of the reaction. NAD+ and tyrosine both dramatically increase the affinity of the enzyme for each other [PMID 6338013]. Contrasting research has shown that tyrosine is only a marginal inhibitor of chorismate mutase activity [PMID 16269762].
9. prephenate + NAD+ => 4-hydroxyphenylpyruvate + CO2 + NADH (EC 1.3.1.12; PREPHENATEDEHYDROG-RXN)
   enzyme: prephenate dehydrogenase, encoded by tyrA (b2600); inhibited by L-tyrosine (competitive); Km prephenate 130 µM; evidence: experimental, PMID 7044424. Note: Tyrosine inhibits competitively with respect to prephenate, with a kI of 100 µM [PMID 4929151, 16269762, 6338013].
10. 4-hydroxyphenylpyruvate + L-glutamate <=> L-tyrosine + 2-oxoglutarate (EC 2.6.1.1, 2.6.1.57, 2.6.1.5, 2.6.1.27; TYROSINE-AMINOTRANSFERASE-RXN)
   enzyme: tyrosine aminotransferase, encoded by aspC (b0928); evidence: experimental, PMID 352693
   enzyme: tyrosine aminotransferase, encoded by tyrB (b4054); cofactors: pyridoxal 5'-phosphate; inhibited by L-tyrosine, 3-methyl-2-oxobutanoate, L-leucine; Km L-tyrosine 625 µM, 2-oxoglutarate 2500 µM, 4-hydroxyphenylpyruvate 3900 µM; evidence: experimental, PMID 236311. Note: Additional kinetic data pertaining to tyrosine, p-hydroxyphenylpyruvate, and oxaloacetate have been determined [PMID 236311, 15983].

Genes (14): aroF, aroH, aroG, aroB, aroD, aroE, aroL, aroK, aroA, aroC, pheA, tyrA, aspC, tyrB
